Pathway: fatty acid biosynthesis
Organism: Flavobacterium psychrophilum (strain ATCC 49511 / DSM 21280 / CIP 103535 / JIP02/86)

Class: Lipid metabolism

Member: Enoyl-[acyl-carrier-protein] reductase [NADH], gene fabV (FP1842), UniProt A6H0N4, EC 1.3.1.9
  a 2,3-saturated acyl-[ACP] + NAD(+) = a (2E)-enoyl-[ACP] + NADH + H(+) [RHEA:10240]
  Function: Involved in the final reduction of the elongation cycle of fatty acid synthesis (FAS II). Catalyzes the reduction of a carbon-carbon double bond in an enoyl moiety that is covalently linked to an acyl carrier protein (ACP).
  Evidence for the pathway: by sequence model
